Increased of Treg/Th17 cell ratio
Key event 2324, AOP-Wiki

Level of organisation: Cellular
Upstream events: Over-expression of PD-L1 in cancer cells
Downstream events: CTL cytotoxic activity disruption

Part of:
- AhR activation leading to cancer progression via immunosuppression (AOP 578, as key event)

How it works:
The ratio between Th17 and T regulatory (Treg) cells is essential for maintaining a balanced immune environment (Noack and Miossec, 2014; Fasching et al., 2017; Lee, 2018). Both cells are derived from CD4+ lymphocytes, a subset of T lymphocytes.
On one hand, the role of Treg is to dampen the immune response by tempering the activity of CTLs, also called CD8+ cytotoxic T cells. Tregs are induced by TGF-β and FoxP3 (Forkhead box P3), which plays a major role in the activation from the naïve state to the activated Treg state. Consequently, the expression of FoxP3 well reflects the Treg activity (Fontenot et al., 2003); they are also characterized by a high expression of CD25 (Interleukin 2 receptor ɑ-chain). To highlight their immunosuppressive role in the TME, their elimination has been shown to lead to tumor immunity (Shimizu et al., 1999).
On the other hand, the role of Th17 cells is to enhance the immune response by producing pro-inflammatory signals like IL-17, IL-22, or IL-23. Naive T cells are also activated partly by TGF-β, but a co-stimulation with IL-6 or IL-21 is necessary; indeed, the absence of these proinflammatory cytokines leads to Treg differentiation instead (Bettelli et al., 2006).
In short, both Th17 and Treg require TGF-β to be activated; however, in a stressed environment, the production of IL-6 by other immune cells leads to a preferential differentiation towards the Th17 phenotype.
In cancer or in autoimmune diseases, this balance between the two phenotypes is disturbed with a higher presence of Treg and leads to adverse outcomes such as tumor maintenance (Lin et al., 2019; He et al., 2020; Yan et al., 2020).

How it is measured or detected:
1. Multiparameter flow cytometry. This is the most widely used and highest-confidence method. Treg cells are identified as CD4+CD25+FoxP3+, while Th17 cells are identified either by intracellular IL-17A staining, or by expression of the lineage-defining transcription factor RORγt (Maruyama et al., 2010; Zeng et al., 2020). The Treg/Th17 ratio is then calculated as the proportion of Tregs divided by the proportion of Th17 cells among total CD4+ cells, in a given tissue compartment (tumor, lymph node, or peripheral blood).
2. Immunohistochemistry (IHC). Used on formalin-fixed tumor sections to localize and semi-quantify FoxP3+, IL-17+ or RORγt+ cell infiltrates directly within the tumor microenvironment, complementing flow-cytometric data obtained from dissociated tissue (Maruyama et al., 2010; Zeng et al., 2020).
3. Quantitative RT-PCR. Used to measure relative transcript levels of FOXP3 and RORC (encoding RORγt) as surrogate, whole tissue indicators of Treg versus Th17 lineage commitment (Qin et al., 2017).
4. ELISA / cytokine profiling. Serum or culture-supernatant levels of IL-17 and IL-23 (Th17-associated) can be measured by ELISA as functional correlates of Th17 activity, typically alongside flow-cytometric Treg quantification (He et al., 2011).

References:
Bettelli, Estelle, Yijun Carrier, Wenda Gao, et al. 2006. « Reciprocal Developmental Pathways for the Generation of Pathogenic Effector TH17 and Regulatory T Cells ». Nature 441 (7090): 235‑38. https://doi.org/10.1038/nature04753.
Fasching, Patrizia, Martin Stradner, Winfried Graninger, Christian Dejaco, et Johannes Fessler. 2017. « Therapeutic Potential of Targeting the Th17/Treg Axis in Autoimmune Disorders ». Molecules (Basel, Switzerland) 22 (1): 134. https://doi.org/10.3390/molecules22010134.
Fontenot, Jason D., Marc A. Gavin, et Alexander Y. Rudensky. 2003. « Foxp3 Programs the Development and Function of CD4+CD25+ Regulatory T Cells ». Nature Immunology 4 (4): 330‑36. https://doi.org/10.1038/ni904.
He, Songbing, Min Fei, Yugang Wu, et al. 2011. « Distribution and Clinical Significance of Th17 Cells in the Tumor Microenvironment and Peripheral Blood of Pancreatic Cancer Patients ». International Journal of Molecular Sciences 12 (11): 7424‑37. https://doi.org/10.3390/ijms12117424.
He, Xin, Bo Liang, et Ning Gu. 2020. « Th17/Treg Imbalance and Atherosclerosis ». Disease Markers 2020: 8821029. https://doi.org/10.1155/2020/8821029.
Lee, Gap Ryol. 2018. « The Balance of Th17 versus Treg Cells in Autoimmunity ». International Journal of Molecular Sciences 19 (3): 730. https://doi.org/10.3390/ijms19030730.
Lin, Wei, Zhaoyuan Niu, Hualing Zhang, et al. 2019. « Imbalance of Th1/Th2 and Th17/Treg during the Development of Uterine Cervical Cancer ». International Journal of Clinical and Experimental Pathology 12 (9): 3604‑12.
Maruyama, Takanori, Koji Kono, Yoshiki Mizukami, et al. 2010. « Distribution of Th17 cells and FoxP3(+) regulatory T cells in tumor‐infiltrating lymphocytes, tumor‐draining lymph nodes and peripheral blood lymphocytes in patients with gastric cancer ». Cancer Science 101 (9): 1947‑54. https://doi.org/10.1111/j.1349-7006.2010.01624.x.
Noack, Mélissa, et Pierre Miossec. 2014. « Th17 and regulatory T cell balance in autoimmune and inflammatory diseases ». Autoimmunity Reviews 13 (6): 668‑77. https://doi.org/10.1016/j.autrev.2013.12.004.
Qin, Jing, Jin Zhou, Chenling Fan, et al. 2017. « Increased Circulating Th17 but Decreased CD4+Foxp3+ Treg and CD19+CD1dhiCD5+ Breg Subsets in New-Onset Graves’ Disease ». BioMed Research International 2017: 8431838. https://doi.org/10.1155/2017/8431838.
Shimizu, Jun, Sayuri Yamazaki, Takeshi Takahashi, Yasumasa Ishida, et Shimon Sakaguchi. 2002. « Stimulation of CD25+CD4+ Regulatory T Cells through GITR Breaks Immunological Self-Tolerance ». Nature Immunology 3 (2): 135‑42. https://doi.org/10.1038/ni759.
Yan, Jun-Bin, Min-Min Luo, Zhi-Yun Chen, et Bei-Hui He. 2020. « The Function and Role of the Th17/Treg Cell Balance in Inflammatory Bowel Disease ». Journal of Immunology Research 2020: 8813558. https://doi.org/10.1155/2020/8813558.
Zeng, Rong, Yi Lyu, Heng Niu, Kunxian Yang, et Xinmin Yan. 2020. « FoxP3 promotes lymph node metastasis in patients with papillary thyroid carcinoma complicated with Hashimoto’s thyroiditis ». Translational Cancer Research 9 (3): 1337‑50. https://doi.org/10.21037/tcr.2020.01.12.